Myoz3 (MGI:MGI:2179296)
GO-CAM causal activity model. Organism: Mus musculus.

Annotated activities:
- Myoz3 has protein binding; input Ldb3 [PMID 11842093]
- Myoz3 has protein binding; input Tcap [PMID 11842093]
Other statements:
- Myoz3 (located in Z disc) [PMID 11842093]